class o2 tetrapod specific odorant odorant odorant family 5
Organism: Homo sapiens
Source: GPCRdb, functional category of intercellular communication
Parent category: receptor

Members (50):
OR5A1, OR5A2, OR5AC1, OR5AC2, OR5AK2, OR5AL1, OR5AN1, OR5AP2, OR5AR1, OR5AS1, OR5AU1, OR5B12, OR5B17, OR5B2, OR5B21, OR5B3, OR5C1, OR5D13, OR5D14, OR5D16, OR5D18, OR5F1, OR5G3, OR5H1, OR5H14, OR5H15, OR5H2, OR5H6, OR5H8, OR5I1, OR5J2, OR5K1, OR5K2, OR5K3, OR5K4, OR5L1, OR5L2, OR5M1, OR5M10, OR5M11, OR5M3, OR5M8, OR5M9, OR5P2, OR5P3, OR5T1, OR5T2, OR5T3, OR5V1, OR5W2